Washc4 (MGI:MGI:2441787)
GO-CAM causal activity model. Organism: Mus musculus.

Annotated activities:
- Washc4 has no recorded molecular function [no data found: GO_REF:0000015]
- Washc4 acts causally upstream of or within endosomal transport [sequence orthology: GO_REF:0000008]
Other statements:
- Washc4 (located in endosome) [direct assay: PMID 20923837]
- Washc4 (part of WASH complex) [direct assay: PMID 27390154]